Organism: Rubrobacter xylanophilus (strain DSM 9941 / JCM 11954 / NBRC 16129 / PRD-1)

Member: Elongation factor P, gene efp (Rxyl_1458), UniProt Q1AW08
  Location: Cytoplasm
  Function: Involved in peptide bond synthesis. Stimulates efficient translation and peptide-bond synthesis on native or reconstituted 70S ribosomes in vitro. Probably functions indirectly by altering the affinity of the ribosome for aminoacyl-tRNA, thus increasing their reactivity as acceptors for peptidyl transferase.
  Evidence for the pathway: by sequence model

Pathway: polypeptide chain elongation (protein biosynthesis) in Rubrobacter xylanophilus (strain DSM 9941 / JCM 11954 / NBRC 16129 / PRD-1).
